sec14l8 (ZFIN:ZDB-GENE-060526-180)
GO-CAM causal activity model. Organism: Danio rerio.

Annotated activities:
- sec14l8 has GTP binding [direct assay: PMID 28463110]
- sec14l8 has GTPase activating protein binding; input plcd4a [physical interaction: PMID 28463110]
- sec14l8 has GTPase activity [direct assay: PMID 28463110]
- sec14l8 acts causally upstream of or within positive regulation of epiboly involved in gastrulation with mouth forming second [genetic interaction: PMID 28463110]
- sec14l8 acts causally upstream of or within regulation of convergent extension involved in axis elongation [genetic interaction: PMID 28463110]
- sec14l8 acts causally upstream of or within Wnt signaling pathway, calcium modulating pathway [mutant phenotype: PMID 28463110]
- sec14l8 has protein binding; input plcd4a [physical interaction: PMID 28463110]
- sec14l8 has protein binding; input plcd3b [physical interaction: PMID 28463110]
Other statements:
- sec14l8 (located in plasma membrane) [direct assay: PMID 28463110]